Cilium movement enabled by cyb5d1 Drer
Organism: Danio rerio
Type: Gene Ontology causal activity model

Activities:
1. activity of cyb5d1 [PMID 33875586]
   is causally upstream of or within cilium movement [PMID 33875586]
Other statements:
- cilium movement
- cyb5d1
- molecular_function

Gene products: cyb5d1